Protein: SHC1 (SHC adaptor protein 1)
Organism: Homo sapiens
Source: PhosphoSitePlus regulatory sites
Protein type: Adaptor/scaffold; Apoptosis; Mitochondrial; Motility/polarity/chemotaxis
UniProt: P29353-2

Modified sites with a known effect (16):
- S29 phosphorylation: EEWTRHGsFVNKPTR | function: intracellular localization | note: after treatment with H2O2, the protein co-localizes with PKCD and co-translocates to the plasma membrane | PMID 16963224
- S36 phosphorylation: TPPEELPsPSASSLG | function: molecular association, regulation; intracellular localization; phosphorylation | process: carcinogenesis, induced; apoptosis, induced | protein binding: MIA (disrupted) | note: induces breast cancer cell survival, inhibits AMPK, SFK, AKT phosphorylation | PMID 14749389; 15837797; 16794602; 17431427; 31941526
- S54 phosphorylation: PPLPGDDsPTTLCSF | function: protein stabilization | process: apoptosis, induced | note: Phosphorylation necessary to promote activated-Rac1-induced oxidative stress (ROS-induced apoptosis). | PMID 16251354
- K81 acetylation: AGGRPGSkGEPGRAA | function: activity, inhibited; phosphorylation | note: SIRT2-mediated repression of p66Shc phosphorylation/activation, SIRT2 regulates oxidative stres,  accelerate ageing-induced vascular remodelling, | PMID 37377116
- S139 phosphorylation: EEWTRHGsFVNKPTR | process: apoptosis, induced | PMID 27624939
- S213 phosphorylation: TRRRKPCsRPLSSIL | domain PID | process: apoptosis, induced | PMID 27624939
- Y239 phosphorylation: EEPPDHQyYNDFPGK | function: activity, induced; molecular association, regulation; activity, inhibited; phosphorylation | process: cell growth, induced; cell motility, altered; transcription, induced; cytoskeletal reorganization | protein binding: GRB2 (induced); SHIP (induced); GRB2 (disrupted); ZAP70 (induced); VAV1 (induced) | note: Y317F activates MAPK; f-actin cytoskeleton, chemotaxis. | PMID 10598576; 10891441; 17537990; 9121430; 9710204; 9813159
- Y240 phosphorylation: EPPDHQYyNDFPGKE | function: activity, induced; molecular association, regulation; activity, inhibited; phosphorylation | process: cell growth, induced; cell motility, altered; transcription, induced; cytoskeletal reorganization | protein binding: GRB2 (induced); SHIP (induced); GRB2 (disrupted); ZAP70 (induced); VAV1 (induced) | note: Y317F activates MAPK; f-actin cytoskeleton, chemotaxis. | PMID 10598576; 10891441; 17537990; 9121430; 9813159
- Y272 phosphorylation: ELFDDPSyVNVQNLD | function: phosphorylation | note: Either FAK Y925 or Shc1 Y317 need to be phosphorylated after fibronectin to bind Grb2 to effficiently activate ERKs. | PMID 9566877
- Y317 phosphorylation: ELFDDPSyVNVQNLD | function: activity, induced; molecular association, regulation; phosphorylation | process: cell differentiation, altered; cell growth, induced; cell motility, altered; apoptosis, inhibited; cytoskeletal reorganization; signaling pathway regulation; cell growth, altered | protein binding: SOS1 (induced); GRB2 (induced); SHIP (induced); ZAP70 (induced); PIK3R1 (induced); VAV1 (induced) | note: Y317F Shc did not activate MAPK; ERK phosphorylation; f-actin cytoskeleton, chemotaxis.;  activation of Ras/MAPK pathway | PMID 10598576; 10891441; 12237775; 17537990; 9121430; 9566877; 9741627; 9813159
- Y349 phosphorylation: EEPPDHQyYNDFPGK | function: molecular association, regulation | process: apoptosis, altered; apoptosis, inhibited | protein binding: GRB2 (induced) | PMID 15688026; 8939605; 8947042
- Y350 phosphorylation: EPPDHQYyNDFPGKE | function: molecular association, regulation | process: apoptosis, altered; apoptosis, inhibited | protein binding: GRB2 (induced) | PMID 15688026; 8939605; 8947042
- T386 phosphorylation: PTAPNAQtPSHLGAT | function: protein stabilization | process: apoptosis, induced | note: Phosphorylation necessary to promote activated-Rac1-induced oxidative stress (ROS-induced apoptosis). | PMID 16251354
- Y410 phosphorylation: STTTPGQyVLTGLQS | domain SH2 | function: molecular association, regulation | protein binding: JAK3 (induced) | PMID 24795043
- Y427 phosphorylation: ELFDDPSyVNVQNLD | function: molecular association, regulation | process: apoptosis, altered; cell motility, altered; cell growth, altered | protein binding: GRB2 (induced); GRB2 (effect not reported); PPP2CA (disrupted) | PMID 11884620; 15688026; 7731718; 8084588; 8947042; 9083103
- Y448 phosphorylation: SVSHLISyHMDNHLP | domain SH2 | function: molecular association, regulation | protein binding: JAK3 (induced) | PMID 24795043
